Source: MetaCyc pathway diagram

Processes:
1. DHAP + NAD(P)H + H+ => sn-glycerol 3-phosphate + NAD(P)+
   catalysed by: GpsA
2. sn-glycerol 3-phosphate + an acyl-CoA => coenzyme A + a 1-acyl-sn-glycerol 3-phosphate
   catalysed by: YBL011W; glycerol-3-phosphate O-acyltransferase; PlsB [plasma membrane] (needs or is activated by Mg2+ [plasma membrane], spermidine [plasma membrane]) (inhibited by L-glyceraldehyde 3-phosphate [plasma membrane], DHAP [plasma membrane], diacetyl [plasma membrane], 3,4,-dihydroxybutylphosphonate [plasma membrane], coenzyme A [plasma membrane], 1,3-propanediol-P [plasma membrane], ethyleneglycol phosphate [plasma membrane], holo-[acyl-carrier protein] [plasma membrane], DL-glyceraldehyde 3-phosphate [plasma membrane], phenylglyoxal [plasma membrane], phosphate [plasma membrane]); YKR067W; At1g02390
3. an acyl-[acyl-carrier protein] + sn-glycerol 3-phosphate => a 1-acyl-sn-glycerol 3-phosphate + acyl-carrier protein
   catalysed by: mitochondrial glycerol 3-phosphate acyltransferase; PlsB [plasma membrane]; ATHATSA2
4. an acyl-[acyl-carrier protein] + a 1-acyl-sn-glycerol 3-phosphate => a 1,2-diacyl-sn-glycerol 3-phosphate + acyl-carrier protein
   catalysed by: PlsC; lysophosphatidate acyltransferase; YDL052C; PlsC [plasma membrane]
5. an acyl-CoA + a 1-acyl-sn-glycerol 3-phosphate => a 1,2-diacyl-sn-glycerol 3-phosphate + coenzyme A
   catalysed by: YDL052C; 1-acyl-sn-glycerol-3-phosphate acyltransferase beta [membrane]; 1-acyl-sn-glycerol-3-phosphate acyltransferase epsilon [membrane]; 1-acyl-sn-glycerol-3-phosphate acyltransferase gamma; 1-acyl-sn-glycerol-3-phosphate acyltransferase delta; LAT1; PlsC [plasma membrane]; lysophosphatidate acyltransferase; LAT2; 1-acyl-sn-glycerol-3-phosphate acyltransferase alpha [endoplasmic reticulum membrane]
6. a 1,2-diacyl-sn-glycerol 3-phosphate + CTP + H+ => a CDP-diacylglycerol + diphosphate
   catalysed by: CDS 2 [mitochondrial inner membrane]; CDS 1 [membrane]; CDP-diacylglycerol synthase [mitochondrial inner membrane]; CdsA; phosphatidate cytidylyltransferase / phytol kinase [chloroplast membrane]; CdsA [plasma membrane]; CDP-diacylglycerol synthase [membrane]
7. a CDP-diacylglycerol + ser <=> H+ + CMP + a 3-O-sn-phosphatidyl-L-serine
   catalysed by: phosphatidylserine synthase; PssA; PssA [plasma membrane] (needs or is activated by Mn2+ [plasma membrane])
8. a 3-O-sn-phosphatidyl-L-serine + H+ => CO2 + an L-1-phosphatidylethanolamine
   catalysed by: phosphatidylserine decarboxylase (phosphatidylserine decarboxylase beta subunit, phosphatidylserine decarboxylase α subunit); b4160 (Psdβ, Psdα) (needs or is activated by pyruvate [plasma membrane]) (inhibited by hydrazine [plasma membrane], borohydride [plasma membrane], cyanoborohydride [plasma membrane], hydroxylamine [plasma membrane]); AT4G25970 (phosphatidylserine decarboxylase 3 β subunit, phosphatidylserine decarboxylase 3 α subunit); AT4G16700 (phosphatidylserine decarboxylase 1 α subunit, phosphatidylserine decarboxylase 1 β subunit); AT5G57190 (phosphatidylserine decarboxylase 2 β subunit, phosphatidylserine decarboxylase 2 α subunit)
9. a CDP-diacylglycerol + sn-glycerol 3-phosphate => 1-(3-sn-phosphatidyl)-sn-glycerol 3-phosphate + H+ + CMP
   catalysed by: mitochondrial CDP-diacylglycerol--glycerol-3-phosphate 3-phosphatidyltransferase; PgsA [plasma membrane] (needs or is activated by Mg2+ [plasma membrane]) (inhibited by sn-glycerol 3-phosphate [plasma membrane], a CDP-diacylglycerol [plasma membrane], Ca2+ [plasma membrane], L-glyceraldehyde 3-phosphate [plasma membrane]); phosphatidylglycerolphosphate synthase [mitochondrion] (needs or is activated by Mn2+ [mitochondrion], Triton X-100 [mitochondrion]); PGPS1 (needs or is activated by Mn2+ [chloroplast], Triton X-100 [chloroplast]) (inhibited by Ca2+ [chloroplast]); phosphatidylglycerolphosphate synthase (needs or is activated by Mn2+, Triton X-100) (inhibited by Ca2+); PgsA
10. 1-(3-sn-phosphatidyl)-sn-glycerol 3-phosphate + H2O => phosphate + an L-1-phosphatidyl-sn-glycerol
   catalysed by: PgpB; PgpA [plasma membrane]; PgpB [plasma membrane]; phosphatidylglycerolphosphate phosphatase [mitochondrion] (needs or is activated by Mg2+ [mitochondrion]) (inhibited by Triton X-100 [mitochondrion], Mn2+ [mitochondrion]); PgpC [plasma membrane] (needs or is activated by Mg2+ [plasma membrane]) (inhibited by Hg2+ [plasma membrane], phosphate [plasma membrane], NaF [plasma membrane])
11. an L-1-phosphatidylethanolamine + an L-1-phosphatidyl-sn-glycerol => ethanolamine + a cardiolipin
   catalysed by: ClsC [membrane]
12. 2 an L-1-phosphatidyl-sn-glycerol => glycerol + a cardiolipin
   catalysed by: ClsB (needs or is activated by phosphate) (inhibited by a cardiolipin, a 1,2-diacyl-sn-glycerol 3-phosphate); ClsA [plasma membrane] (needs or is activated by an L-1-phosphatidylethanolamine [plasma membrane], phosphate [plasma membrane], a 1-phosphatidyl-1D-myo-inositol [plasma membrane], a 3-O-sn-phosphatidyl-L-serine [plasma membrane]) (inhibited by a cardiolipin [plasma membrane], 1,2-dimyristoyl-sn-glycerol 3-phosphate [plasma membrane], dipalmitoyl phosphatidate [plasma membrane], 1-stearoyl-2-stearoyl-sn-glycerol 3-phosphate [plasma membrane])

Pathway name: superpathway of phospholipid biosynthesis III (E. coli)

Identifier: PHOSLIPSYN-PWY
